Pathway figure: DAF-2 signaling (red pathway) opposes degradation-promoting signal from FGFs (green pathway)
Paper: Opposed growth factor signals control protein degradation in muscles of Caenorhabditis elegans. Nathaniel J Szewczyk, et al. EMBO J. 2007 Feb 21;26(4):935-943. PMC1852841, F4
Text mining of the figure suggests these Caenorhabditis elegans genes: egl-17, let-756, daf-2, egl-15, daf-18, age-1, sem-5, let-60, soc-2, lin-45, mek-2, mpk-1

Caption: DAF-2 signaling (red pathway) opposes degradation-promoting signal from FGFs (green pathway). All animals were grown to mid-adulthood at 15°C, then treated for 48 h at 25°C with the PtdIns-3-kinase inhibitor LY-294002 (160 μM). This causes LacZ degradation in wild-type animals (Inset). Mutations that increase signal downstream of AGE-1 (pdk-1(mg142), daf-18(e1375), or akt-1(mg144), animals at left) block protein degradation triggered by LY treatment. Mutations that decrease signal at Raf (lin-45(sy96)), MEK (mek-2(ku114)), or MAPK (mpk-1(n2521)) also block protein degradation during LY treatment (lower right), but degradation is not prevented by reduction-of-function mutations affecting FGFR (egl-15(n1783)), GRB-2 (sem-5(n1779 or n1619)), or Ras (let-60(n2021)). Degradation is also blocked in a double mutant (egl-17(n1377); let-756(s2613)) deficient in both FGF homologs, but not in either single mutant. Quantitative data for rates of degradation in FGFR pathway mutants have been published (; ).
